Lipopolysaccharide biosynthesis in Erwinia tasmaniensis (strain DSM 17950 / CFBP 7177 / CIP 109463 / NCPPB 4357 / Et1/99)

Class: Bacterial outer membrane biogenesis

Member: Bifunctional polymyxin resistance protein ArnA, gene arnA (ETA_23810), UniProt B2VBI9, EC 2.1.2.13, 1.1.1.305
  UDP-alpha-D-glucuronate + NAD(+) = UDP-beta-L-threo-pentopyranos-4-ulose + CO2 + NADH [RHEA:24702]
  UDP-4-amino-4-deoxy-beta-L-arabinose + (6R)-10-formyltetrahydrofolate = UDP-4-deoxy-4-formamido-beta-L-arabinose + (6S)-5,6,7,8-tetrahydrofolate + H(+) [RHEA:24706]
  Function: Bifunctional enzyme that catalyzes the oxidative decarboxylation of UDP-glucuronic acid (UDP-GlcUA) to UDP-4-keto-arabinose (UDP-Ara4O) and the addition of a formyl group to UDP-4-amino-4-deoxy-L-arabinose (UDP-L-Ara4N) to form UDP-L-4-formamido-arabinose (UDP-L-Ara4FN). The modified arabinose is attached to lipid A and is required for resistance to polymyxin and cationic antimicrobial peptides.
  Evidence for the pathway: by sequence model
Member: UDP-4-amino-4-deoxy-L-arabinose--oxoglutarate aminotransferase, gene arnB (ETA_23830), UniProt B2VBJ1, EC 2.6.1.87
  UDP-4-amino-4-deoxy-beta-L-arabinose + 2-oxoglutarate = UDP-beta-L-threo-pentopyranos-4-ulose + L-glutamate [RHEA:24710]
  Cofactors: pyridoxal 5'-phosphate
  Function: Catalyzes the conversion of UDP-4-keto-arabinose (UDP-Ara4O) to UDP-4-amino-4-deoxy-L-arabinose (UDP-L-Ara4N). The modified arabinose is attached to lipid A and is required for resistance to polymyxin and cationic antimicrobial peptides.
  Evidence for the pathway: by sequence model
Member: Undecaprenyl-phosphate 4-deoxy-4-formamido-L-arabinose transferase, gene arnC (ETA_23820), UniProt B2VBJ0, EC 2.4.2.53
  UDP-4-deoxy-4-formamido-beta-L-arabinose + di-trans,octa-cis-undecaprenyl phosphate = 4-deoxy-4-formamido-alpha-L-arabinopyranosyl di-trans,octa-cis-undecaprenyl phosphate + UDP [RHEA:27722]
  Location: Cell inner membrane; Multi-pass membrane protein
  Evidence for the pathway: by sequence model
Member: Probable 4-deoxy-4-formamido-L-arabinose-phosphoundecaprenol deformylase ArnD, gene arnD (ETA_23800), UniProt B2VBI8, EC 3.5.1.n3
  4-deoxy-4-formamido-alpha-L-arabinopyranosyl di-trans,octa-cis-undecaprenyl phosphate + H2O = 4-amino-4-deoxy-alpha-L-arabinopyranosyl di-trans,octa-cis-undecaprenyl phosphate + formate [RHEA:27734]
  Function: Catalyzes the deformylation of 4-deoxy-4-formamido-L-arabinose-phosphoundecaprenol to 4-amino-4-deoxy-L-arabinose-phosphoundecaprenol. The modified arabinose is attached to lipid A and is required for resistance to polymyxin and cationic antimicrobial peptides.
  Evidence for the pathway: by sequence model
Member: Probable 4-amino-4-deoxy-L-arabinose-phosphoundecaprenol flippase subunit ArnE, gene arnE (ETA_23780), UniProt B2VBI6
  Location: Cell inner membrane; Multi-pass membrane protein
  Function: Translocates 4-amino-4-deoxy-L-arabinose-phosphoundecaprenol (alpha-L-Ara4N-phosphoundecaprenol) from the cytoplasmic to the periplasmic side of the inner membrane.
  Evidence for the pathway: by sequence model
Member: Probable 4-amino-4-deoxy-L-arabinose-phosphoundecaprenol flippase subunit ArnF, gene arnF (ETA_23770), UniProt B2VBI5
  Location: Cell inner membrane; Multi-pass membrane protein
  Function: Translocates 4-amino-4-deoxy-L-arabinose-phosphoundecaprenol (alpha-L-Ara4N-phosphoundecaprenol) from the cytoplasmic to the periplasmic side of the inner membrane.
  Evidence for the pathway: by sequence model
Member: 2-dehydro-3-deoxyphosphooctonate aldolase, gene kdsA (ETA_18750), UniProt B2VEI7, EC 2.5.1.55
  D-arabinose 5-phosphate + phosphoenolpyruvate + H2O = 3-deoxy-alpha-D-manno-2-octulosonate-8-phosphate + phosphate [RHEA:14053]
  Location: Cytoplasm
  Evidence for the pathway: by sequence model
Member: 3-deoxy-manno-octulosonate cytidylyltransferase, gene kdsB (ETA_21360), UniProt B2VC71, EC 2.7.7.38
  3-deoxy-alpha-D-manno-oct-2-ulosonate + CTP = CMP-3-deoxy-beta-D-manno-octulosonate + diphosphate [RHEA:23448]
  Location: Cytoplasm
  Function: Activates KDO (a required 8-carbon sugar) for incorporation into bacterial lipopolysaccharide in Gram-negative bacteria.
  Evidence for the pathway: by sequence model
